Transcription factor: su(Hw) (suppressor of Hairy wing)
Organism: Drosophila melanogaster
Source: DroID transcription factor to gene interactions

Targets from modENCODE-24-JAN-11 (1630):
5-HT1A, 5-HT2B, 5-HT7, AANATL4, AANATL7, Aatf, Ac76E, Acbp2, Acbp3, Acbp5, ACC, Ace, Acf, Actbeta, Acyp, Acyp2, AdamTS-B, Adgf-E, Adk1, Ae2, AgmNAT, AGO1, AhcyL2, AkhR, AlaRS-m,
Aldh, Aldh-III, Aldh7A1, Alg1, Alk, Alp6, alphaKap4, alrm, amon, Amt, amx, Ance-5, Andorra, Ank2, Ant2, aPKC, Aplip1, apn, Appl, Aprt, Aps, apt, aqrs, Argk1, Argk2,
ArgRS-m, Arl8, Arms, Arr1, Art8, AstA, AstA-R2, AstC, AstC-R2, Atat, Atpalpha, ATPCL, ATPsynepsilonL, aurA, Axn, Baldspot, beat-IIb, beat-VI, bero, Best1, Best2, beta'COP, BG642312, bif, bin,
blanks, blot, blw, bnl, boi, BomT3, bond, br, brat, brn, brp, bru1, bru2, brv1, Bsg, c(3)G, C3G, Ca-alpha1T, cac, Cad74A, CAH5, Calx, CanB, CAP, Cap-G,
capu, CatB, Cbs, cbt, CCHa1, CCHa2, CCKLR-17D1, CCKLR-17D3, CdGAPr, Cep97, CG10000, CG10013, CG10019, CG10035, CG10051, CG10116, CG10126, CG10137, CG10163, CG10177, CG10185, CG10257, CG10265, CG10332, CG10338,
CG10366, CG10383, CG10384, CG10466, CG10477, CG10479, CG10513, CG10527, CG10660, CG10669, CG10748, CG10749, CG10793, CG10804, CG10841, CG10909, CG10939, CG11000, CG11034, CG11035, CG11044, CG11099, CG11262, CG11263, CG11298,
CG11300, CG11317, CG11322, CG11349, CG11378, CG11381, CG11413, CG11449, CG11537, CG11550, CG11594, CG11608, CG11686, CG11714, CG11828, CG11854, CG11902, CG11961, CG12071, CG1208, CG12134, CG12310, CG12355, CG1239, CG12439,
CG12448, CG12490, CG12493, CG12506, CG12516, CG12531, CG12541, CG12594, CG12605, CG12617, CG12679, CG12725, CG12768, CG12780, CG12783, CG12817, CG12836, CG12851, CG12896, CG13002, CG13014, CG1304, CG13041, CG13045, CG13051,
CG13056, CG13060, CG13066, CG13067, CG13069, CG13070, CG13077, CG13078, CG13086, CG13114, CG13127, CG1314, CG13155, CG13159, CG13160, CG13168, CG13170, CG13203, CG13215, CG13216, CG13217, CG1324, CG13248, CG13284, CG13285,
CG13297, CG13299, CG13308, CG13310, CG13312, CG13315, CG13326, CG13332, CG13334, CG13337, CG13376, CG13377, CG13445, CG13449, CG13454, CG13455, CG13461, CG13465, CG13488, CG13501, CG13527, CG13559, CG13560, CG13575, CG13585,
CG13631, CG13654, CG13707, CG13711, CG13716, CG13720, CG13743, CG13744, CG13747, CG13810, CG13837, CG13862, CG13894, CG13907, CG13928, CG13937, CG13946, CG13982, CG13984, CG13989, CG13996, CG14020, CG14070, CG14082, CG14085,
CG14118, CG14153, CG14160, CG14185, CG14245, CG14246, CG14247, CG14269, CG14292, CG14294, CG14302, CG14315, CG14327, CG14330, CG14339, CG14355, CG14374, CG14377, CG14400, CG14401, CG14406, CG14424, CG14495, CG14537, CG14564,
CG14609, CG14621, CG14625, CG14634, CG14676, CG1468, CG14696, CG14708, CG14721, CG14736, CG14743, CG14756, CG14759, CG14834, CG14851, CG14852, CG14853, CG14854, CG14877, CG14892, CG14893, CG14903, CG14931, CG14933, CG14947,
CG14985, CG14989, CG15024, CG15036, CG15043, CG15125, CG15126, CG15136, CG15186, CG15196, CG15200, CG15236, CG15247, CG15249, CG15254, CG15263, CG15293, CG15312, CG15368, CG15403, CG1544, CG15465, CG15515, CG15517, CG15528,
CG15594, CG15597, CG15614, CG15625, CG15628, CG15629, CG15649, CG15657, CG15711, CG15712, CG15754, CG15760, CG15765, CG15803, CG15880, CG15888, CG15894, CG15905, CG16717, CG16739, CG16798, CG16852, CG16853, CG1688, CG1695,
CG17010, CG17105, CG17107, CG17145, CG17237, CG1724, CG17242, CG17321, CG17349, CG17350, CG17375, CG17377, CG17544, CG17574, CG17707, CG17717, CG17751, CG17752, CG17778, CG17816, CG17834, CG17896, CG17944, CG17959, CG17974,
CG1806, CG18095, CG18265, CG18418, CG18420, CG18507, CG18518, CG18599, CG18649, CG1986, CG2082, CG2145, CG2256, CG2269, CG2736, CG2790, CG2818, CG2871, CG2964, CG2975, CG2993, CG30010, CG30050, CG30083, CG30089,
CG3009, CG30095, CG30103, CG30156, CG30271, CG30350, CG30369, CG30371, CG30379, CG30380, CG30391, CG30393, CG30395, CG30423, CG30496, CG3078, CG31010, CG3104, CG31075, CG31140, CG31206, CG31213, CG31219, CG31220, CG31221,
CG31294, CG31468, CG31560, CG31639, CG31643, CG31675, CG31681, CG31735, CG31760, CG31802, CG31809, CG31810, CG31816, CG31821, CG31862, CG31882, CG31948, CG31955, CG31957, CG32017, CG32024, CG32032, CG32071, CG32086, CG32170,
CG32176, CG32204, CG32206, CG32235, CG3224, CG32240, CG32241, CG32249, CG32301, CG32365, CG32371, CG32391, CG32432, CG32440, CG32450, CG32473, CG32563, CG32591, CG32683, CG32695, CG32726, CG32727, CG32793, CG32809, CG3281,
CG32812, CG3301, CG33080, CG33093, CG33099, CG33120, CG33143, CG33228, CG33269, CG33278, CG33281, CG33282, CG33288, CG33290, CG33303, CG33306, CG33307, CG33322, CG33346, CG33453, CG33483, CG33500, CG33509, CG33510, CG33523,
CG33543, CG33626, CG33627, CG33639, CG33669, CG33704, CG33721, CG33768, CG33769, CG33770, CG33774, CG33775, CG34002, CG34005, CG34028, CG34029, CG34049, CG34105, CG34107, CG34166, CG34168, CG34170, CG34175, CG34177, CG34178,
CG34190, CG34210, CG34215, CG34222, CG34223, CG34224, CG34244, CG34245, CG34248, CG34265, CG34278, CG34279, CG34280, CG34283, CG34284, CG34293, CG34295, CG34299, CG34302, CG34393, CG34417, CG34427, CG34457, CG34458, CG34462,
CG3526, CG3528, CG3603, CG3626, CG3857, CG3860, CG3906, CG3907, CG4000, CG4042, CG42260, CG42268, CG4229, CG4230, CG42302, CG42322, CG42337, CG42353, CG4238, CG42383, CG42404, CG42450, CG42458, CG42486, CG42500,
CG42534, CG42540, CG42541, CG42553, CG42554, CG42559, CG42560, CG42613, CG42615, CG42673, CG42700, CG4271, CG42747, CG42784, CG42795, CG4293, CG43066, CG43102, CG43155, CG43366, CG43394, CG4362, CG4367, CG43740, CG4375,
CG43894, CG4438, CG44422, CG4459, CG4462, CG4465, CG4467, CG4476, CG44838, CG4496, CG4511, CG4577, CG46025, CG4615, CG4622, CG4653, CG4669, CG4702, CG4714, CG4770, CG4783, CG4839, CG4960, CG4982, CG5011,
CG5065, CG5070, CG5071, CG5079, CG5111, CG5139, CG5151, CG5276, CG5327, CG5346, CG5377, CG5386, CG5388, CG5402, CG5418, CG5440, CG5493, CG5521, CG5532, CG5535, CG5681, CG5697, CG5707, CG5708, CG5767,
CG5770, CG5773, CG5937, CG5968, CG6012, CG6023, CG6044, CG6048, CG6067, CG6154, CG6163, CG6195, CG6209, CG6225, CG6244, CG6271, CG6277, CG6283, CG6293, CG6330, CG6403, CG6421, CG6426, CG6429, CG6435,
CG6495, CG6497, CG6567, CG6574, CG6602, CG6726, CG6836, CG6891, CG6893, CG6933, CG7025, CG7049, CG7080, CG7094, CG7191, CG7236, CG7248, CG7330, CG7368, CG7408, CG7409, CG7420, CG7430, CG7460, CG7514,
CG7542, CG7568, CG7582, CG7720, CG7848, CG7889, CG7906, CG7943, CG7985, CG8028, CG8043, CG8086, CG8087, CG8128, CG8141, CG8172, CG8197, CG8236, CG8519, CG8607, CG8613, CG8630, CG8661, CG8774, CG8785,
CG8837, CG8838, CG8850, CG8861, CG8870, CG8910, CG9030, CG9040, CG9098, CG9106, CG9117, CG9119, CG9166, CG9175, CG9184, CG9222, CG9257, CG9269, CG9286, CG9297, CG9302, CG9328, CG9394, CG9400, CG9449,
CG9522, CG9541, CG9582, CG9624, CG9628, CG9664, CG9667, CG9672, CG9673, CG9686, CG9737, CG9752, CG9812, CG9813, CG9815, CG9825, CG9920, CG9997, ChAT, CheA46a, CheB98a, cher, chn, ChT, Cht5,
Cib2, cic, cindr, Cln3, Cln7, Clp, cmpy, CngA, Cngl, CNMa, Cnx99A, comm3, Con, Coq4, Coq9, Corin, corto, Cp7Fc, Cpn, cpo, Cpr23B, Cpr47Ea, Cpr47Ee, Cpr49Aa, Cpr49Ab,
Cpr49Ad, Cpr49Ae, Cpr49Ag, Cpr62Ba, Cpr62Bc, Cpr65Au, Cpr67Fa2, Cpr67Fb, Cpr78Cb, CPT2, cpx, CR14798, CR17024, CR34320, CrebB, Crys, Ctl2, ctp, Ctr1C, CtsK1, CtsL1, cu, cue, Cul3, cwo,
CycB3, CycG, Cyp12b2, Cyp301a1, Cyp308a1, Cyp311a1, Cyp312a1, Cyp318a1, Cyp4d14, Cyp4d2, Cyp4g15, Cyt-b5, Daao2, Dab, dac, dan, dbr, DCX-EMAP, Dgk, Dgkepsilon, dgo, Dh31, Dhc64C, Diap1, dib,
dimm, DIP-eta, DIP-gamma, DIP-theta, disp, dlg1, Dnah3, dnc, dnt, Dop1R1, Dop1R2, DopEcR, Dp1, Dpm1, dpp, dpr19, dpr4, dpr5, dpr8, DptA, Drat, Drep1, Drep2, Drl-2, Drs,
Drsl2, Drsl3, Drsl4, Drsl5, Dscam2, Dscam3, dsf, Dsor1, dsx, dUTPase, Dyb, Dys, dysc, E(spl)m3-HLH, E(spl)m4-BFM, E2f1, EAChm, ec, ECSIT, Edg78E, Edg84A, EDTP, eEF1alpha2, eEF1beta, Egfrap,
egl, Eglp1, Eglp2, Eglp3, egr, Ehbp1, eIF3d2, eIF3f1, eIF4E4, eIF4E5, eIF4E7, Eig71Ea, Eig71Eb, Elo68alpha, emp, Eo, Epac, eRF3, esn, etaTry, Ets21C, Ets65A, Exo84, eyg, f,
Faa, fabp, Fancl, Fatp1, Fatp3, fax, FBgn0010812, FBgn0011241, FBgn0019643, FBgn0021818, FBgn0025683, FBgn0028904, FBgn0028906, FBgn0032276, FBgn0032915, FBgn0033466, FBgn0033981, FBgn0034133, FBgn0035411, FBgn0036169, FBgn0037010, FBgn0037417, FBgn0037769, FBgn0038797, FBgn0039177,
FBgn0051556, FBgn0051728, FBgn0259234, FBgn0259700, FBgn0260388, FBgn0261014, FBgn0261613, FBgn0262511, FBgn0262735, FBgn0267911, FBgn0267912, fd96Cb, fdl, FeCH, Femcoat, Fer1, fest, Fife, Fitm, fiz, Fkbp12, Fkbp59, Flo2, frc, fred,
Frl, Frmd5, Frq1, fru, fry, fs(1)M3, FucTC, Fur1, fusl, GABA-B-R3, Gad1, Gagr, Galphao, gammaSnap2, GC, gce, Gclc, Gdap2, gdrd, Gga, Ggamma30A, Gld, glob3, GLS, GluClalpha,
Glut1, GlyT, Got2, Gp150, Gpo1, gpp, gprs, Gr22a, Gr28a, Gr28b, Gr59b, Gr59c, Gr59d, Gr64a, Gr97a, Grip, grk, Grl58a, Grl65a, Gs1, gskt, GstD10, GstD11, GstE1, GstE2,
GstZ1, gus, GXIVsPLA2, Gycalpha99B, Gycbeta100B, h-cup, H2.0, Hakai, hig, His4r, Hk, Hmgs, Hn, Hnf4, HnRNP-K, hoe1, HP1e, Hr4, Hs3st-A, Hs3st-B, htl, HtrA2, hui, hwt, IA-2,
Ide, Idgf5, Idgf6, Ih, IM18, inaD, inaF-A, inaF-B, inaF-C, inaF-D, ine, intr, IntS12, IntS8, Inx2, Inx5, Ipp, Ir10a, Ir11a, Ir67a, Ir92a, Iris, Irk2, IRSp53, jdp,
Jhbp2, Jhbp4, Jig, jing, Jon44E, Jon65Aii, Jon65Aiii, Jon74E, Jon99Fii, jus, jv, KaiR1D, kappaTry, kat-60L1, kcc, Kdm5, kek2, kek3, kek4, Kif3C, kirre, Klp31E, kmr, Kots, Kr-h1,
kst, Ktl, ktub, l(2)gl, l(2)k01209, l(3)mbn, l(3)neo38, lama, lambdaTry, Lasp, Lcp2, Lcp3, Lcp65Ag3, Leash, lectin-30A, lectin-37Da, lectin-37Db, Lectin-galC1, Lerp, LeuRS-m, lilli, Lim3, lin-28, Listericin, Lkr,
Lmpt, lncRNA:CR32835, lncRNA:CR34024, lncRNA:CR34044, lncRNA:CR34047, lncRNA:CR40172, lncRNA:CR40341, lncRNA:noe, loco, Loxl1, LpR1, LpR2, Lrr47, Lsp1alpha, LysB, LysC, LysD, LysP, LysS, m, mAChR-A, Mad1, mago, Mal-B1, Mcad,
Mccc1, MCU, Mdr65, Med, MED19, MED30, Mef2, mei-W68, melt, mesh, MFS3, MFS9, Mgat2, mi, Miox, Mip, Mipp2, Mitofilin, Mlc1, MnM, Mnt, Mob2, Mp, Mrp4, mRpL11,
mRpL32, mRpL35, Mrtf, msi, mtd, mtm, Mtmr6, MtnB, Mtr4, mTTF, Mur29B, Myo10A, Myo61F, Naa20B, Naa35, nAChRalpha2, nAChRalpha5, nAChRalpha6, NaCP60E, Nadk1a, nan, Ncc69, Nckx30C, ND-B17, nebu,
nemy, Nep1, Nepl4, Neto, ng1, ng2, ng3, ng4, Nha1, Nhe2, NijB, nkt, Nlg2, Nlg3, Nlg4, Nmnat, Nna1, Nnf1b, nord, Nost, Np, Npc2a, Npc2b, Npc2c, Npc2d,
Npc2e, NPF, Nplp3, nrv3, Nrx-1, nsl1, nSyb, Nt5b, Ntmt, NTPase, Nubp2, nuf, nullo, numb, Nup44A, nwk, Oat, Oatp33Ea, Oatp58Dc, Obp18a, Obp56b, Obp56c, Obp85a, Obp8a, Obsc,
obst-A, obst-F, obst-G, Octalpha2R, Octbeta3R, Or13a, Or35a, Or43a, Or45b, Or59a, Or69a, Or83c, Or85b, Or92a, Orai, Osi11, Osi15, Osi18, Osi2, Osi8, OtopLc, ovm, ox, pan, PAN3,
par-1, path, Patj, Pax, PCNA2, Pde6, Pdfr, Pdha, pdm3, Pdp1, Pdrg1, Pepck2, Pgant3, PGAP2, PGRP-LA, PGRP-LB, PGRP-SC1b, PH4alphaEFB, Phae1, Phae2, pHCl-1, phtf, Picot, PIP5K59B, pippin,
Pits, Pitslre, pk, PK2-R1, Pk34A, Pka-C3, Pkc53E, Plc21C, Pof, Polr1D, Polr2I, PolrMT, pot, Pp1-13C, PpD6, Pph13, ppk11, ppk13, ppk15, ppk21, ppk23, ppk24, ppk26, ppk27, ppk8,
ppk9, Ppox, Prdm13, Prip, Prm, prom, Prosalpha4T2, Prosbeta5, Prps, prt, Prx6a, Prx6c, Psa, psq, Ptp61F, Ptp69D, Ptp99A, Ptth, puml, Pur-alpha, put, PVRAP, px, pyd, qless,
qtc, Rab26, Rab32, Rab6, RabGGTb, RabX1, RabX2, RacGAP84C, Rbfox1, Rbp, Rbp6, Rbp9, Rcd2, rdgA, rdhB, Rdl, rdx, Reck, Recs1, Reph, Rev1, Rh3, rho-6, RhoBTB, RhoGEF2,
RhoGEF3, RhoGEF64C, Rhp, rk, RluA-1, RluA-2, rn, ro, robl22E, robo3, rols, Rph, RpL24-like, RpL28, RpL32, Rpn13, RpS10a, RpS21, RpS28a, Rpt1, Rpt6R, rsh, Rtnl1, Rubicon, Rx,
RYa-R, s-cup, sals, sand, santa-maria, Sap47, Sarm, Sbat, SC35, Scp2, scramb1, Scsalpha2, ScsbetaG, SdhC, SdhCL, sdk, sdt, sea, Sema2a, Sema2b, Semp1, sev, sff, Sfp24Ba, Sfp24Bd,
Sfp79B, Sfp84E, Sfxn2, sgg, sgll, Shab, Shawl, shd, shn, Shrm, SiaT, Sid, side-II, side-III, Sidpn, sif, Sik3, sim, sima, SK, sky, sli, slo, sm, smid,
SMSr, SmydA-8, SmydA-9, SNF4Agamma, snsl, Sol1, sosie, Sox14, SP, Sp1, SP1173, SP2353, spin, spir, spn-D, Spn31A, Spn47C, SPR, spri, spz, spz6, Sqor, Sras, ss, Ssdp,
Sse, ssh, st, stai, stan, su(Hw), su(r), subdued, Sur-8, sut2, sut3, sut4, svr, Syn, Syn1, Syn2, Syt1, Syt4, T48, tacc, tadr, tap, Task6, Tb, Tbh,
Tctp, Tdg, Tdh, Tehao, tei, Tep1, Tet, thetaTry, tim, Tim17a1, timeout, tinc, tipE, Tk, TkR86C, tkv, Tmem131, Tmlh, Tmtc3, tn, to, toc, Tomosyn, tou, tous,
tow, Trc8, Treh, Trf4-2, Trhn, Trpgamma, trpl, Trpm, Tsp42Eq, Tsp42Er, Tsp47F, Tsp97E, Ttc26, TTLL12, TTLL1A, Tusp, tw, Twdlalpha, TwdlD, TwdlM, TwdlP, twi, twz, UbcE2H, Ubr3,
Ufd1, UGP, Ugt302K1, Ugt303B2, Ugt305A1, Ugt316A1, Ugt36A1, Ugt36F1, Ulp1, unc-104, unc-5, Unc50, unc80, UQCR-14L, Urm1, Use1, v, VAChT, vanin-like, vari, VepD, vg, Vha100-4, Vha14-2, VhaM9.7-b,
VhaM9.7-c, vkg, Vlet, Vmat, vn, Vps2, Vps33B, vri, w-cup, Wdr62, wgn, wit, witty, Wnt4, wrd, wry, wun, wun2, wwk, X11Lbeta, Xpac, Xport-A, Xxylt, yem, yip7,
Zasp66, zetaTry, Zip71B, Zir, Zw
